SIDS susceptibility pathways
Organism: Bos taurus. WikiPathways WP3130.
This pathway was inferred from Homo sapiens pathway WP706 with a 98.0% conversion rate.
Classified as: serotonin signaling pathway; sudden infant death syndrome; raphe nuclei neuron; cardiac muscle cell

In this model, we provide an integrated view of Sudden Infant Death Syndrome (SIDS) at the level of implicated tissues, signaling networks and genetics. The purpose of this model is to serve as an overview of research in this field and recommend new candidates for more focused or genome wide analyses. SIDS is the sudden and unexpected death of an infant (less than 1 year of age), almost always during deep sleep, where no cause of death can be found by autopsy. Factors that mediate SIDS are likely to be both biological and behavioral, such as sleeping position, environment and stress during a critical phase of infant development (http://www.nichd.nih.gov/health/topics/Sudden_Infant_Death_Syndrome.cfm). While no clear diagnostic markers currently exist, several polymorphisms have been identified which are significantly over-represented in distinct SIDS ethnic population. The large majority of these polymorphisms exist in genes associated with neuronal signaling, cardiac contraction and inflammatory response. These and other lines of evidence suggest that SIDS has a strong autonomic nervous system component (PMID:12350301, PMID: 20124538). One of the neuronal nuclei most strongly implicated in SIDS has been the raphe nucleus of the brain stem. In this nuclei there are ultrastructural, cellular and molecular changes associated with SIDS relative to controls (PMID:19342987, PMID: 20124538). This region of the brain is responsible for the large majority of neuronal serotonin produced and is functionally important in the regulation of normal cardiopulmonary activity, sleep and thermoregulation (see associated references).

Genes associated with serotonin synthesis and receptivity have some of the strongest genetic association with SIDS. Principle among these genes the serotonin biosynthetic enzyme TPH2, the serotonin transporter SLC6A4 and the serotonin receptor HTR1A. SLC6A4 exhibits decreased expression in the raphe nucleus of the medulla oblongata and polymorphisms specifically associated with SIDS (PMID:19342987). In 75% of infants with SIDS, there is decreased HTR1A expression relative to controls along with an increase in the number of raphe serotonin neurons (PMID:19342987). Over-expression of the mouse orthologue of the HTR1A gene in the juvenile mouse medulla produces an analogous phenotype to SIDS with death due to bradycardia and hypothermia (PMID:18599790). These genes as well as those involved in serotonin synthesis are predicted to be transcriptionally regulated by a common factor, FEV (human orthologue of PET-1). PET-1 knock-out results in up to a 90% loss of serotonin neurons (PMID:12546819), while polymorphisms in FEV are over-represented in African American infants with SIDS. In addition to FEV, other transcription factors implicated in the regulation of these genes (Putative transcriptional regulators (TRs)) and FEV are also listed (see associated references). In addition to serotonin, vasopressin signaling and its regulation by serotonin appear to be important in a common pathway of cardiopulmonary regulation (PMID:2058745). A protein that associates with vasopressin signaling, named pituitary adenylate cyclase-activating polypeptide (ADCYAP1), results in a SIDS like phenotype, characterized by a high increase in spontaneous neonatal death, exacerbated by hypothermia and hypoxia (PMID:14608012), when disrupted in mice. Protein for this gene is widely distributed throughout the central nervous system (CNS), including autonomic control centers (PMID:12389210). ADCYAP1 and HTR1A are both predicted to be transcriptionally regulated by REST promoter binding. Regulation of G-protein coupled signaling pathways is illustrated for these genes, however, it is not clear whether ADCYAP1 acts directly upon raphe serotonin neurons. 

Another potentially important class of receptors in SIDS is nicotine. Receptors for nicotine are expressed in serotonin neurons of the raphe throughout development (PMID:18986852).  Application of nicotine or cigarette smoke is sufficient to inhibit electrical activity of raphe serotonin neurons (PMID:17515803) and chronic nicotine infusion in rats decreases expression of SLC6A4 (PMID:18778441). Furthermore, nicotine exposure reduces both HTR1A and HTR2A immunoreactivity in several nuclei of the brainstem (PMID:17451658).

In addition to CNS abnormalities, several studies have identified a critical link between cardiac arrhythmia (long QT syndrome) and SIDS (PMID:18928334). A number of genetic association studies identified functionally modifying mutations in critical cardiac channels in as many as 10% of all SIDS cases (PMID:18928334). These mutations have been predicted to predispose infants for long QT syndrome and sudden death. The highest proportion of SIDS associated mutations (both inherited and sporadic) is found in the sodium channel gene SCN5A. Examination of putative transcriptional regulators for these genes, highlights a diverse set of factors as well as a relatively common one (SP1).

Finally, several miscellaneous mutations have been identified in genes associated with inflammatory response and thermoregulation. Infection is considered a significant risk factor for SIDS (PMID:19114412). For inflammatory associated genes, such as TNF alpha, interleukin 10 and complement component 4, many of these mutations are only significant in the presence of infection and SIDS. In addition to these mutations, cerebrospinal fluid levels of IL6 are increased in SIDS cases as well as IL6R levels in the arcuate nucleus of the brain, another major site of serotonin synthesis (PMID:19396608). Genes such as ILR6 and ADCYAP1 are also associated with autoimmune disorders, thus SIDS may also be associated with autoinflammation of autonomic centers in the brain. Regulation of thermogenesis by brown adipose tissue has been proposed be an important component of SIDS, given that SIDS incidence is highest in the winter time and that animal models of SIDS demonstrate variation in body temperature. Interestingly, activation of raphe HTR1A decreases both shivering and peripheral vasoconstriction in piglets (18094064). Although a putative significant polymorphism was identified in the thermoregulator gene HSP60, this only occurred in one SIDS case. It is important to note that in the large majority of all these studies, sleeping position and smoking were among the most significant risk factors for SIDS. 

In loving memory of Milo Salomonis (http://www.milosalomonis.org).

How the pathway is wired:
- Chronic hypoxia leads to HTR3A (PMID 19247214)
- Chronic hypoxia binds HIF1A
- Chronic hypoxia leads to MAP-2 (MAP2)
- Glutamate leads to GRIN1
- 5-HT leads to HTR3A
- SST leads to SSTR1
- 5-HT leads to HTR2A
- HTR2A leads to Gq signaling + Vagal Tone
- Nicotine leads to CHRNA4
- GABA leads to GABRA1
- GABRA1 leads to Gi signaling
- BDNF -- CREB1
- BDNF leads to NTRK2
- Brain -- Brain
- Brainstem neuron -- Brainstem neuron
- Brown Adipose -- Brown Adipose
- Increased brainstem hypoplasia with SIDS -- Increased brainstem hypoplasia with SIDS
- Heart -- Heart
- NH -- NH
- HN -- HN
- Cardiac myocyte -- Cardiac myocyte
- NTRK2 leads to MAPK pathway
- MAPK pathway leads to (NEUROD1, HES1) (PMID 19880519)
- MAPK pathway leads to (PKNOX1, PBX1)
- (NEUROD1, HES1) -> MAP-2 (MAP2) (transcription/translation)
- (PKNOX1, PBX1) -> SST (transcription/translation)
- 5-HT leads to 5HTR1A
- 5HTR1A leads to Gi signaling + Bradycardia + Thermoregulation + Sleep
- AVP leads to ADCYAP1R1
- ADCYAP1R1 -- NK1R (TACR1)
- NK1R (TACR1) leads to Gq signaling
- TAC1 leads to NK1R (TACR1)
- SSTR2 leads to Apoptosis (dashed line)
- VIPR1 -- NK1R (TACR1)
- VIPR2 leads to Gs signaling
- H+ leads to Na+
- H2O leads to H2O
- (HES1, CC2D1A, DEAF1, HES5, MGC157163 (RESTB)) -> 5HTR1A (transcription/translation) (dashed line)
- (SP1, TP73) -> CASP3 (transcription/translation)
- CASP3 leads to Apoptosis (dashed line)
- Fluoxetine leads to bta-mir-16a (MIR16A) (PMID 20847275)
- bta-mir-16a (MIR16A) inhibits Serotonin Transporter (PMID 20847275)
- MAP-2 (MAP2) leads to Microtuble Stabilization (dashed line)
- NFKB1 -> GRIN1 (transcription/translation)
- bta-mir-130a (MIR130A) -> AQP4 (transcription/translation)
- PHOX2B -> FEV (transcription/translation)
- FEV -> 5HTR1A (transcription/translation) (PMID 10575032)
- FEV -> SLC6A4 (transcription/translation) (PMID 10575032)
- FEV -> TPH1 (transcription/translation) (PMID 10575032)
- FEV -> DDC (transcription/translation) (PMID 10575032)
- (GATA2, LMX1B, ASCL1, GATA3, NKX2-2) -> FEV (transcription/translation) (dashed line)
- (CTCF, YBX1) -> SLC6A4 (transcription/translation) (PMID 10575032)
- MGC157163 (RESTB) -> ADCYAP1 (transcription/translation)
- ADCYAP1 leads to MGC157163 (RESTB)
- (MGC157163 (RESTB), NFKB1) -> TAC1 (transcription/translation)
- RUNX3 -> NTRK2 (transcription/translation)
- POU3F2 -> DDC (transcription/translation)
- MGC157163 (RESTB) -> TH (transcription/translation)
- (MGC157163 (RESTB), HDAC1, MBD1, MECP2, NFKB1, CREBBP) -> BDNF (transcription/translation)
- HDAC9 -> CHAT (transcription/translation)
- (NFYA, SP1) -> TPH1 (transcription/translation) (PMID 9645961)
- (NFYA, SP1) -> TPH2 (transcription/translation) (PMID 12065627)
- NFYA leads to DDC (PMID 14741405)
- AR -> DDC (transcription/translation) (PMID 16728402)
- Putative TRs (MGC157163 (RESTB), ESR2, POU3F2, FEV) -> TPH2 (transcription/translation)
- SP1 -> TPH1 (transcription/translation) (PMID 12065627)
- SP1 leads to DDC
- SP1 -> MAOA (transcription/translation) (PMID 16728402)
- (SP1, EGR1) -> SLC9A3 (transcription/translation)
- GR-A (NR3C1) -> DDC (transcription/translation) (PMID 16728402)
- GR-A (NR3C1) -> MAOA (transcription/translation) (PMID 16728402)
- GR-A (NR3C1) -> HTR3A (transcription/translation)
- (PLP1, TPPP, ATP1A3) leads to [Glial Cell Differentiation]
- HIF1A -> (ALDOA, GAPDH, HSP90B1, TF, SPTBN1, YWHAG) (transcription/translation)
- CREB1 -> GABRA1 (transcription/translation)
- Protein Kinase A leads to TPH2 (PMID 17973628)
- Choline leads to Acetylcholine (catalysed by CHAT)
- Phenylalanine leads to Tyrosine (catalysed by PAH)
- Tyrosine leads to L-DOPA (catalysed by TH)
- L-DOPA leads to Dopamine (catalysed by DDC)
- PKC inhibitor 14-3-3 leads to TPH2 (PMID 17973628)
- L-Tryptophan leads to 5-HTP (with TPH1, TPH2)
- 5-HTP leads to 5-HT (with DDC)
- 5-HT leads to 5-HIAA (with MAOA)
- Glutamate leads to Glutamate
- NKX3-1 -> KCNH2 (transcription/translation) (PMID 17311278)
- NFKB1 -> KCNH2 (transcription/translation) (PMID 17311278)
- NFKB1 -> SCN5A (transcription/translation)
- bta-mir-210 (MIR210) inhibits GPD1L
- SOX2 -> GJA1 (transcription/translation)
- CAV3 leads to Focal Adhesions
- Focal Adhesions -- GAP Junction
- Putative TR -> KCNH2 (transcription/translation) (PMID 17311278)
- SP1 -> GJA1 (transcription/translation) (with JUN; PMID 10421804)
- SP1 -> KCNQ1 (transcription/translation)
- SP1 -> RYR2 (transcription/translation) (PMID 8841406)
- PPARGC1B -> CAV3 (transcription/translation)
- SP1 -> SNTA1 (transcription/translation)

Also drawn, without a connecting line: (CREB1, MAZ, MEF2C, SP3, SP1, JUN); (CREBBP, CEBPB); (NGF, NFKB2); (CHRNB2, CHRNA7); ADCYAP1; TNF; C4A (C4B); IL10; IL6; IL6R; CPT1A; AQP4; C4B; CXCL8; IL1A; IL1B; IL1RN; IL13; ACADM; HADHA; G6PC (G6PC1); FMO3; GCK; HADHB; GNB3; ECE1; HSPD1; PHOX2A; TLX3; GR-A (NR3C1); MGC157163 (RESTB); TSPYL1; RET; EN1; VEGFA; SP1; HIF1A; TCF3; CREB1; DLX2; FOXM1; CREM; THRB; POU2F2; CDCA7L; JUN; MYB; BDNF; BHLHE40; SLC25A4; VAMP2; SLC1A3; KCNQ1; KCNH2; KCNJ8; GJA1; SNTA1; GPD1L; NOS1AP; CHRM2; RYR2

Members (158): SCN5A, TACR1, ADCYAP1, ALDOA, IL10, TPH1, CREB1, MAZ, SSTR2, MAOA, NR3C1, SP1, HES1, ACADM, C4B, RESTB, HTR1A, CC2D1A, NFKB1, CTCF, NKX3-1, HADHA, RYR2, CHRNB4, TNF, EP300, MEF2C, NGF, MIR16A, PLP1, MIR130A, RUNX3, NEUROD1, HIF1A, DLX2, JUN, GATA2, MIR210, CREBBP, KCNH2, DDC, SP3, CAV3, CXCL8, AVP, ADCYAP1R1, PPARGC1A, THRB, PPARGC1B, LMX1B, CHRNA4, NFYA, KCNQ1, ASCL1, ESR2, BHLHE40, RORA, DEAF1, HTR2A, VIPR2, EN1, TCF3, IL6, YBX1, GATA3, VIPR1, TPH2, SLC6A4, TP73, CDCA7L, HSPD1, POU3F2, FEV, SSTR1, ECE1, GNB3, PKNOX1, AR, PBX1, FOXM1, IL6R, PHOX2A, RET, HES5, TLX3, NKX2-2, EGR1, PHOX2B, CTNNB1, SOX2, NANOG, POU5F1, BDNF, NTRK2, GABRA1, CHRM2, GJA1, SNTA1, KCNJ8, PRKAR2B, YWHAE, YWHAZ, PRKAR1B, PRKAR2A, YWHAQ, YWHAG, PRKAR1A, YWHAH, YWHAB, PRKACB, PRKACA, SLC9A3, CASP3, FMO3, G6PC1, GCK, GPD1L, GRIN1, HADHB, HTR3A, SCN3B, SCN4B, SST, AQP4, CPT1A, IL1A, IL1B, IL1RN, IL13, TSPYL1, VEGFA, CHAT, PAH, TH, NOS1AP, MAP2, TAC1, SLC1A3, SLC25A4, SNAP25, NFKB2, HDAC9, MYB, CEBPB, POU2F2, CREM, CHRNB2, CHRNA7, HDAC1, MBD1, MECP2, VAMP2, TPPP, ATP1A3, GAPDH, HSP90B1, TF, SPTBN1

Compounds: 5-HT (HMDB0000259), L-Tryptophan (HMDB0000929), Nicotine (HMDB0001934), Fluoxetine (CAS 54910-89-3), 5-HTP (HMDB0000472), 5-HIAA (HMDB0000763), GABA (HMDB0000112), Glutamate (HMDB0004135), Dopamine (CAS 62-31-7), Phenylalanine (CAS 63-91-2), L-DOPA (CAS 59-92-7), Acetylcholine (CAS 51-84-3), Choline (CAS 62-49-7), Tyrosine (CAS 60-18-4)

Linked pathways: Glial Cell Differentiation
Diagram labels: SIDS Susceptibility Pathways; Serotonergic Neurons; Miscelaneous SIDS Associated; Associated with Infection and SIDS; SPh; Associated with Energy Metabolism and SIDS; Putative TRs; Other; TRr; C825T; Putative TR; IVS-191_190insA; rs2856966; 4R/4R; Serotonin Synthesis and Metabolism; Synaptic Vesicle Release; Activation; Stabilization; SIDS associated polymorphisms; Increased relative SIDS expression; Decreased relative SIDS expression; TR: Transcriptional Regulation; Sph: SIDS Phenotype Animal Model; Extracellular Space; Cell Membrane; Rapidly-activating K+ Current; Slowly-Activating K+ Current; G2989T; G5477A
Notes on components:
- SLC6A4: Contains an alternative promoter in the first and possibly second intron.
- YWHAZ: PMID: 9861170 PMID: 1317796
Literature for components:
- IL10: PMID 18633768
- MAOA: PMID 18810510
- SP1: PMID 18192214, 8841406
- MGC157163 (RESTB): PMID 17613521
- CC2D1A: PMID 14756806
- NFKB1: PMID 18792810
- CREB1: PMID 17553693
- RYR2: PMID 17556193
- TNF: PMID 18571009
- MGC157163 (RESTB): PMID 15056938
- bta-mir-130a (MIR130A): PMID 22334710
- RUNX3: PMID 17584746
- HIF1A: PMID 17101276
- bta-mir-210 (MIR210): PMID 21555452
- CXCL8: PMID 19958302
- THRB: PMID 10978336
- ESR2: PMID 19559077
- MGC157163 (RESTB): PMID 22371606
- BHLHE40: PMID 18234890
- TCF3: PMID 19801649
- IL6: PMID 19396608
- CDCA7L: PMID 16728402
- HSPD1: PMID 8957963
- POU3F2: PMID 14741405
- FEV: PMID 15758173
- POU3F2: PMID 17568567
- FOXM1: PMID 9602135
- IL6R: PMID 19396608
- CREB1: PMID 16006741
- NFKB1: PMID 18032528
- FEV: PMID 10575032
- SP1: PMID 7592771
- HIF1A: PMID 17374610
- FMO3: PMID 20198379
- G6PC (G6PC1): PMID 17354259
- GCK: PMID 15918042
- HADHB: PMID 9259266
- CPT1A: PMID 20937660
- IL1A: PMID 20080142
- IL1B: PMID 20080142
- IL1RN: PMID 20880945
- IL13: PMID 19958302
- TSPYL1: PMID 15273283
- VEGFA: PMID 16916659
- SP1: PMID 9676432
- JUN: PMID 7745608
- HDAC9: PMID 22226696
- GR-A (NR3C1): PMID 21204411
- MGC157163 (RESTB): PMID 16764822
- POU2F2: PMID 7908738
- CREB1: PMID 18180303
References:
- Dergacheva O et al. (2007) 5-HT(2) receptor subtypes mediate different long-term changes in GABAergic activity to parasympathetic cardiac vagal neurons in the nucleus ambiguus. Neuroscience. PMID 17869437
- Lemonde S et al. (2004) Cell type-dependent recruitment of trichostatin A-sensitive repression of the human 5-HT1A receptor gene. J Neurochem. PMID 14756806
- Derry C et al. (2006) Increased serotonin receptor availability in human sleep: evidence from an [18F]MPPF PET study in narcolepsy. Neuroimage. PMID 16275016
- Sullivan GM et al. (2009) Positron Emission Tomography Quantification of Serotonin-1A Receptor Binding in Medication-Free Bipolar Depression. Biol Psychiatry. PMID 19278673
- Adams ME et al. (1995) Mouse alpha 1- and beta 2-syntrophin gene structure, chromosome localization, and homology with a discs large domain. J Biol Chem. PMID 7592771
- Puffenberger EG et al. (2004) Mapping of sudden infant death with dysgenesis of the testes syndrome (SIDDT) by a SNP genome scan and identification of TSPYL loss of function. Proc Natl Acad Sci U S A. PMID 15273283
- Schmitt M et al. (1995) Positive and negative effects of nuclear receptors on transcription activation by AP-1 of the human choline acetyltransferase proximal promoter. J Neurosci Res. PMID 7745608
- Fukuchi M et al. (2005) Transcriptional regulation of neuronal genes and its effect on neural functions: cumulative mRNA expression of PACAP and BDNF genes controlled by calcium and cAMP signals in neurons. J Pharmacol Sci. PMID 16006741
- Paterson DS et al. . PMID 17077377
- Czesak M et al. (2006) Cell-specific repressor or enhancer activities of Deaf-1 at a serotonin 1A receptor gene polymorphism. J Neurosci. PMID 16467535
- Gronli JO et al. (2008) Congenital central hypoventilation syndrome: PHOX2B genotype determines risk for sudden death. Pediatr Pulmonol. PMID 18041756
- Scheuch K et al. (2007) Characterization of a functional promoter polymorphism of the human tryptophan hydroxylase 2 gene in serotonergic raphe neurons. Biol Psychiatry. PMID 17568567
- Klintschar M et al. (2012) Association between a functional polymorphism in the MAOA gene and sudden infant death syndrome. Pediatrics. PMID 22351881
- Bhat KM et al. (2006) Transcriptional regulation of human MAP2 gene in melanoma: role of neuronal bHLH factors and Notch1 signaling. Nucleic Acids Res. PMID 16916793
- Côté F et al. (2002) Involvement of NF-Y and Sp1 in basal and cAMP-stimulated transcriptional activation of the tryptophan hydroxylase (TPH ) gene in the pineal gland. J Neurochem. PMID 12065627
- Semba J et al. (2008) Chronic effect of nicotine on serotonin transporter mRNA in the raphe nucleus of rats: reversal by co-administration of bupropion. Psychiatry Clin Neurosci. PMID 18778441
- Gallego J et al. (2008) PHOX2B mutations and ventilatory control. Respir Physiol Neurobiol. PMID 18675942
- Kingsbury TJ et al. (2007) Ca2+, CREB and krüppel: a novel KLF7-binding element conserved in mouse and human TRKB promoters is required for CREB-dependent transcription. Mol Cell Neurosci. PMID 17553693
- Lin H et al. (2007) Overexpression HERG K(+) channel gene mediates cell-growth signals on activation of oncoproteins SP1 and NF-kappaB and inactivation of tumor suppressor Nkx3.1. J Cell Physiol. PMID 17311278
- Cargnin F et al. (2005) PHOX2B regulates its own expression by a transcriptional auto-regulatory mechanism. J Biol Chem. PMID 16144830
- Galehdari H et al. (2009) Association between the G1001C polymorphism in the GRIN1 gene promoter and schizophrenia in the Iranian population. J Mol Neurosci. PMID 18792810
- Valdivia CR et al. (2009) GPD1L links redox state to cardiac excitability by PKC-dependent phosphorylation of the sodium channel SCN5A. Am J Physiol Heart Circ Physiol. PMID 19666841
- Klintschar M et al. (2008) A functional polymorphism in the tyrosine hydroxylase gene indicates a role of noradrenalinergic signaling in sudden infant death syndrome. J Pediatr. PMID 18534229
- Gessner BD et al. (2010) Evidence for an association between infant mortality and a carnitine palmitoyltransferase 1A genetic variant. Pediatrics. PMID 20937660
- Pérgola PE et al. (1991) Vasopressin and autonomic mechanisms mediate cardiovascular actions of central serotonin. Am J Physiol. PMID 2058745
- Robert I et al. (2002) Synergistic activation of the human choline acetyltransferase gene by c-Myb and C/EBPbeta. Brain Res Mol Brain Res. PMID 12393272
- Forsyth L et al. (2005) Identification of novel polymorphisms in the glucokinase and glucose-6-phosphatase genes in infants who died suddenly and unexpectedly. J Mol Med (Berl). PMID 15918042
- Sawaguchi T et al. (2003) The correlation between microtubule-associated protein 2 in the brainstem of SIDS victims and physiological data on sleep apnea. Early Hum Dev. PMID 14693395
- Livolsi A et al. (2010) Cardiac muscarinic receptor overexpression in sudden infant death syndrome. PLoS One. PMID 20209124
- Tester DJ et al. (2008) Cardiomyopathic and Channelopathic Causes of Sudden, Unexpected Death in Infants and Children. Annu Rev Med. PMID 18928334
- Teerawatanasuk N et al. (1998) CBF/NF-Y activates transcription of the human tryptophan hydroxylase gene through an inverted CCAAT box. Brain Res Mol Brain Res. PMID 9645961
- Player A et al. (2006) Comparisons between transcriptional regulation and RNA expression in human embryonic stem cell lines. Stem Cells Dev. PMID 16846370
- Sudhakar C et al. (2008) Sp1-like sequences mediate human caspase-3 promoter activation by p73 and cisplatin. FEBS J. PMID 18384375
- Winge I et al. (2008) Activation and stabilization of human tryptophan hydroxylase 2 by phosphorylation and 14-3-3 binding. Biochem J. PMID 17973628
- Rognum IJ et al. (2009) Interleukin-6 and the serotonergic system of the medulla oblongata in the sudden infant death syndrome. Acta Neuropathol. PMID 19396608
- Rand CM et al. (2007) Sudden infant death syndrome: rare mutation in the serotonin system FEV gene. Pediatr Res. PMID 17597646
- Ferrante L et al. (2010) Cytokine gene polymorphisms and sudden infant death syndrome. Acta Paediatr. PMID 19958302
- Inoue A et al. (2012) Protein Kinase A-Dependent Substance P Expression by Pituitary Adenylate Cyclase-Activating Polypeptide in Rat Sensory Neuronal Cell Line ND7/23 Cells. J Mol Neurosci. PMID 22418790
- Baudry A et al. (2010) miR-16 targets the serotonin transporter: a new facet for adaptive responses to antidepressants. Science. PMID 20847275
- Ou XM et al. (2006) Glucocorticoid and androgen activation of monoamine oxidase A is regulated differently by R1 and Sp1. J Biol Chem. PMID 16728402
- Rand CM et al. (2006) Sudden infant death syndrome: Case-control frequency differences in paired like homeobox (PHOX) 2B gene. Am J Med Genet A. PMID 16830328
- Scott MM et al. (2005) A differentially autoregulated Pet-1 enhancer region is a critical target of the transcriptional cascade that governs serotonin neuron development. J Neurosci. PMID 15758173
- Mallard C et al. (1999) Reduction in choline acetyltransferase immunoreactivity but not muscarinic-m2 receptor immunoreactivity in the brainstem of SIDS infants. J Neuropathol Exp Neurol. PMID 10197817
- Toliver-Kinsky T et al. (2000) Nuclear factor kappaB/p49 is a negative regulatory factor in nerve growth factor-induced choline acetyltransferase promoter activity in PC12 cells. J Neurochem. PMID 11080175
- Noh KM et al. (2012) Repressor element-1 silencing transcription factor (REST)-dependent epigenetic remodeling is critical to ischemia-induced neuronal death. Proc Natl Acad Sci U S A. PMID 22371606
- Cummings KJ et al. (2009) Sudden infant death syndrome (SIDS) in African Americans: polymorphisms in the gene encoding the stress peptide pituitary adenylate cyclase-activating polypeptide (PACAP). Acta Paediatr. PMID 19120039
- Jiang X et al. (2008) BHLHB2 controls Bdnf promoter 4 activity and neuronal excitability. J Neurosci. PMID 18234890
- Tester DJ et al. (2007) A mechanism for sudden infant death syndrome (SIDS): stress-induced leak via ryanodine receptors. Heart Rhythm. PMID 17556193
- Umenishi F et al. (1998) Isolation and functional analysis of alternative promoters in the human aquaporin-4 water channel gene. Genomics. PMID 9676432
- Machaalani R et al. (2003) NMDA receptor 1 expression in the brainstem of human infants and its relevance to the sudden infant death syndrome (SIDS). J Neuropathol Exp Neurol. PMID 14575242
- Duncan JR et al. (2010) Brainstem serotonergic deficiency in sudden infant death syndrome. JAMA. PMID 20124538
- Cummings KJ et al. (2009) Severe spontaneous bradycardia associated with respiratory disruptions in rat pups with fewer brainstem 5-HT neurons. Am J Physiol Regul Integr Comp Physiol. PMID 19369586
- Luo X et al. (2008) Genomic structure, transcriptional control, and tissue distribution of HERG1 and KCNQ1 genes. Am J Physiol Heart Circ Physiol. PMID 18192214
- Alenina N et al. (2006) Specification and differentiation of serotonergic neurons. Stem Cell Rev. PMID 17142880
- Miyata A et al. (2004) [The regulatory mechanism for neuron specific expression of PACAP gene] Nippon Yakurigaku Zasshi. PMID 15056938
- Inoue K et al. (2007) The transcription factor Runx3 represses the neurotrophin receptor TrkB during lineage commitment of dorsal root ganglion neurons. J Biol Chem. PMID 17584746
- Dashash M et al. (2006) Association of sudden infant death syndrome with VEGF and IL-6 gene polymorphisms. Hum Immunol. PMID 16916659
- Weese-Mayer DE et al. (2003) Sudden infant death syndrome: association with a promoter polymorphism of the serotonin transporter gene. Am J Med Genet A. PMID 12599191
- Xia X et al. (2010) Prostaglandin promotion of osteocyte gap junction function through transcriptional regulation of connexin 43 by glycogen synthase kinase 3/beta-catenin signaling. Mol Cell Biol. PMID 19841066
- Hauge Opdal S et al. (2006) The G protein beta3 subunit 825C allele is associated with sudden infant death due to infection. Acta Paediatr. PMID 16938762
- Machaalani R et al. (2008) Neuronal cell death in the Sudden Infant Death Syndrome brainstem and associations with risk factors. Brain. PMID 18084013
- Shang LL et al. (2008) NF-kappaB-dependent transcriptional regulation of the cardiac scn5a sodium channel by angiotensin II. Am J Physiol Cell Physiol. PMID 18032528
- Orii KE et al. (1997) Genomic and mutational analysis of the mitochondrial trifunctional protein beta-subunit (HADHB) gene in patients with trifunctional protein deficiency. Hum Mol Genet. PMID 9259266
- Donner N et al. (2009) Estrogen receptor beta regulates the expression of tryptophan-hydroxylase 2 mRNA within serotonergic neurons of the rat dorsal raphe nuclei. Neuroscience. PMID 19559077
- Tan BH et al. (2010) Sudden infant death syndrome-associated mutations in the sodium channel beta subunits. Heart Rhythm. PMID 20226894
- Echetebu CO et al. (1999) Localization of regulatory protein binding sites in the proximal region of human myometrial connexin 43 gene. Mol Hum Reprod. PMID 10421804
- Nagamoto-Combs K et al. (1997) Tyrosine hydroxylase gene promoter activity is regulated by both cyclic AMP-responsive element and AP1 sites following calcium influx. Evidence for cyclic amp-responsive element binding protein-independent regulation. J Biol Chem. PMID 9038229
- Poetsch M et al. (2010) A common FMO3 polymorphism may amplify the effect of nicotine exposure in sudden infant death syndrome (SIDS). Int J Legal Med. PMID 20198379
- Ferrante L et al. (2008) TNF-alpha promoter polymorphisms in sudden infant death. Hum Immunol. PMID 18571009
- Tian F et al. (2009) Dynamic chromatin remodeling events in hippocampal neurons are associated with NMDA receptor-mediated activation of Bdnf gene promoter 1. J Neurochem. PMID 19476549
- Queiroz-Leite GD et al. (2011) Transcriptional regulation of the Na+/H+ exchanger NHE3 by chronic exposure to angiotensin II in renal epithelial cells. Biochem Biophys Res Commun. PMID 21600882
- Narita N et al. (2001) Serotonin transporter gene variation is a risk factor for sudden infant death syndrome in the Japanese population. Pediatrics. PMID 11335745
- Perskvist N et al. (2008) TNF-alpha and IL-10 gene polymorphisms versus cardioimmunological responses in sudden infant death. Fetal Pediatr Pathol. PMID 18633768
- Ferrante L et al. (2010) IL-1 gene cluster polymorphisms and sudden infant death syndrome. Hum Immunol. PMID 20080142
- Van Norstrand DW et al. (2012) Connexin43 mutation causes heterogeneous gap junction loss and sudden infant death. Circulation. PMID 22179534
- Lavezzi AM et al. (2004) Role of somatostatin and apoptosis in breathing control in sudden perinatal and infant unexplained death. Clin Neuropathol. PMID 15584216
- Pombo PM et al. (2000) Transcriptional repression of neurotrophin receptor trkB by thyroid hormone in the developing rat brain. J Biol Chem. PMID 10978336
- Pedraza N et al. (2009) Mixed lineage kinase phosphorylates transcription factor E47 and inhibits TrkB expression to link neuronal death and survival pathways. J Biol Chem. PMID 19801649
- Poetsch M et al. (2009) Impact of Sodium/Proton Exchanger 3 Gene Variants on Sudden Infant Death Syndrome. J Pediatr. PMID 19772970
- Opdal SH et al. (1999) The complement component C4 in sudden infant death. Eur J Pediatr. PMID 10094440
- Hendricks T et al. (1999) The ETS domain factor Pet-1 is an early and precise marker of central serotonin neurons and interacts with a conserved element in serotonergic genes. J Neurosci. PMID 10575032
- Raynal JF et al. (1998) Winged helix hepatocyte nuclear factor 3 and POU-domain protein brn-2/N-oct-3 bind overlapping sites on the neuronal promoter of human aromatic L-amino acid decarboxylase gene. Brain Res Mol Brain Res. PMID 9602135
- Duncan JR et al. (2009) Prenatal nicotine-exposure alters fetal autonomic activity and medullary neurotransmitter receptors: implications for sudden infant death syndrome. J Appl Physiol. PMID 19729586
- Brown JW et al. (2008) Activation of 5-HT1A receptors in medullary raphé disrupts sleep and decreases shivering during cooling in the conscious piglet. Am J Physiol Regul Integr Comp Physiol. PMID 18094064
- Sepramaniam S et al. (2012) MicroRNA-130a represses transcriptional activity of aquaporin 4 M1 promoter. J Biol Chem. PMID 22334710
- . PMID 18599790
- Opdal SH et al. (2010) Aquaporin-4 gene variation and sudden infant death syndrome. Pediatr Res. PMID 20351659
- Ferrante L et al. (2009) Cytokine gene polymorphisms and sudden infant death syndrome. Acta Paediatr. PMID 19958302
- Wiemann M et al. (2008) NHE3 in the human brainstem: implication for the pathogenesis of the sudden infant death syndrome (SIDS)? Adv Exp Med Biol. PMID 18085326
- Lau P et al. (2004) RORalpha regulates the expression of genes involved in lipid homeostasis in skeletal muscle cells: caveolin-3 and CPT-1 are direct targets of ROR. J Biol Chem. PMID 15199055
- Cheng J et al. (2009) Alpha1-syntrophin mutations identified in sudden infant death syndrome cause an increase in late cardiac sodium current. Circ Arrhythm Electrophysiol. PMID 20009079
- Dawson SJ et al. (1994) The Oct-2 transcription factor represses tyrosine hydroxylase expression via a heptamer TAATGARAT-like motif in the gene promoter. Nucleic Acids Res. PMID 7908738
- Hu Y et al. (2008) Surface expression of GABAA receptors is transcriptionally controlled by the interplay of cAMP-response element-binding protein and its binding partner inducible cAMP early repressor. J Biol Chem. PMID 18180303
- Yang Z et al. . PMID 18045290
- Weese-Mayer DE et al. (2004) Sudden infant death syndrome: case-control frequency differences at genes pertinent to early autonomic nervous system embryologic development. Pediatr Res. PMID 15240857
- Le François B et al. (2008) Transcriptional regulation at a HTR1A polymorphism associated with mental illness. Neuropharmacology. PMID 18639564
- Rand CM et al. (2009) HTR2A variation and sudden infant death syndrome: a case-control analysis. Acta Paediatr. PMID 18771483
- Martens LK et al. (2007) Hypoxia-inducible factor-1 (HIF-1) is a transcriptional activator of the TrkB neurotrophin receptor gene. J Biol Chem. PMID 17374610
- Filonzi L et al. (2009) Association of dopamine transporter and monoamine oxidase molecular polymorphisms with sudden infant death syndrome and stillbirth: new insights into the serotonin hypothesis. Neurogenetics. PMID 18810510
- Cummings KJ et al. (2004) Sudden neonatal death in PACAP-deficient mice is associated with reduced respiratory chemoresponse and susceptibility to apnoea. J Physiol. PMID 14608012
- Kim SM et al. (2006) Regulation of human tyrosine hydroxylase gene by neuron-restrictive silencer factor. Biochem Biophys Res Commun. PMID 16764822
- Tester DJ et al. (2011) Loss-of-function mutations in the KCNJ8-encoded Kir6.1 K(ATP) channel and sudden infant death syndrome. Circ Cardiovasc Genet. PMID 21836131
- Lavezzi AM et al. (2009) Sudden Infant Death Syndrome and Sudden Intrauterine Unexplained Death: Correlation Between Hypoplasia of raphé Nuclei and Serotonin Transporter Gene Promoter Polymorphism. Pediatr Res. PMID 19342987
- Goudet G et al. (1999) Functional and cooperative interactions between the homeodomain PDX1, Pbx, and Prep1 factors on the somatostatin promoter. J Biol Chem. PMID 9933599
- Broadbelt KG et al. (2012) Brainstem deficiency of the 14-3-3 regulator of serotonin synthesis: a proteomics analysis in the sudden infant death syndrome. Mol Cell Proteomics. PMID 21976671
- Maddodi N et al. (2010) Oncogenic BRAFV600E induces expression of neuronal differentiation marker MAP2 in melanoma cells by promoter demethylation and down-regulation of transcription repressor HES1. J Biol Chem. PMID 19880519
- Osawa M et al. (2009) SNP association and sequence analysis of the NOS1AP gene in SIDS. Leg Med (Tokyo). PMID 19289301
- Highet AR et al. (2010) Variant interleukin 1 receptor antagonist gene alleles in sudden infant death syndrome. Arch Dis Child. PMID 20880945
- Greco SJ et al. (2007) Synergy between the RE-1 silencer of transcription and NFkappaB in the repression of the neurotransmitter gene TAC1 in human mesenchymal stem cells. J Biol Chem. PMID 17709376
- Aizawa S et al. (2012) Histone deacetylase 9 as a negative regulator for choline acetyltransferase gene in NG108-15 neuronal cells. Neuroscience. PMID 22226696
- Kelly TJ et al. (2011) A hypoxia-induced positive feedback loop promotes hypoxia-inducible factor 1alpha stability through miR-210 suppression of glycerol-3-phosphate dehydrogenase 1-like. Mol Cell Biol. PMID 21555452
- Dergacheva O et al. (2009) The role of 5-HT3 and other excitatory receptors in central cardiorespiratory responses to hypoxia: implications for sudden infant death syndrome. Pediatr Res. PMID 19247214
- Dugast-Darzacq C et al. (2004) Cooperative dimerization of the POU domain protein Brn-2 on a new motif activates the neuronal promoter of the human aromatic L-amino acid decarboxylase gene. Brain Res Mol Brain Res. PMID 14741405
- Forsyth L et al. (2007) Genetic variation in hepatic glucose-6-phosphatase system genes in cases of sudden infant death syndrome. J Pathol. PMID 17354259
- Machaalani R et al. (2011) Effects of cigarette smoke exposure on nicotinic acetylcholine receptor subunits α7 and β2 in the sudden infant death syndrome (SIDS) brainstem. Toxicol Appl Pharmacol. PMID 22000980
- Roberts J et al. (2007) Differential regulation of the serotonin transporter gene by lithium is mediated by transcription factors, CCCTC binding protein and Y-box binding protein 1, through the polymorphic intron 2 variable number tandem repeat. J Neurosci. PMID 17360901
- Rahim RA et al. (1996) Human heat shock protein gene polymorphisms and sudden infant death syndrome. Arch Dis Child. PMID 8957963
- Morley ME et al. (2008) Genetic variation in the HTR1A gene and sudden infant death syndrome. Am J Med Genet A. PMID 18286597
- Broadbelt KG et al. (2011) Decreased GABAA receptor binding in the medullary serotonergic system in the sudden infant death syndrome. J Neuropathol Exp Neurol. PMID 21865888
- Bai G et al. (2009) Transcriptional Regulation of NMDA Receptor Expression . PMID 21204411
- Patel PD et al. (2007) Regulation of tryptophan hydroxylase-2 gene expression by a bipartite RE-1 silencer of transcription/neuron restrictive silencing factor (REST/NRSF) binding motif. J Biol Chem. PMID 17613521
- Nishida K et al. (1996) Cloning and characterization of the 5'-upstream regulatory region of the Ca(2+)-release channel gene of cardiac sarcoplasmic reticulum. Eur J Biochem. PMID 8841406
- Fukuchi M et al. (2010) Activation of tyrosine hydroxylase (TH) gene transcription induced by brain-derived neurotrophic factor (BDNF) and its selective inhibition through Ca(2+) signals evoked via the N-methyl-D-aspartate (NMDA) receptor. Brain Res. PMID 20965158
- Van Hoecke M et al. (2007) Evidence of HIF-1 functional binding activity to caspase-3 promoter after photothrombotic cerebral ischemia. Mol Cell Neurosci. PMID 17101276